Curated chemical-gene interactions, Comparative Toxicogenomics Database (part 2 of 3)
Organism: Mus musculus

- [monoethyl phthalate co-treated with mono-(2-ethylhexyl)phthalate co-treated with monobutyl phthalate co-treated with monoisononylphthalate co-treated with the compound co-treated with mono-benzyl phthalate] affects the expression of FKBP6 mRNA (PMID 39752319)
- [monoethyl phthalate co-treated with mono-(2-ethylhexyl)phthalate co-treated with monobutyl phthalate co-treated with monoisononylphthalate co-treated with the compound co-treated with mono-benzyl phthalate] affects the expression of FMN1 mRNA (PMID 39752319)
- [monoethyl phthalate co-treated with mono-(2-ethylhexyl)phthalate co-treated with monobutyl phthalate co-treated with monoisononylphthalate co-treated with the compound co-treated with mono-benzyl phthalate] affects the expression of FRZB mRNA (PMID 39752319)
- [monoethyl phthalate co-treated with mono-(2-ethylhexyl)phthalate co-treated with the compound co-treated with monoisononylphthalate co-treated with mono-benzyl phthalate] results in decreased expression of FSHR mRNA (PMID 31884101)
- [monoethyl phthalate co-treated with mono-(2-ethylhexyl)phthalate co-treated with monobutyl phthalate co-treated with monoisononylphthalate co-treated with the compound co-treated with mono-benzyl phthalate] affects the expression of GAS6 mRNA (PMID 39752319)
- [monoethyl phthalate co-treated with mono-(2-ethylhexyl)phthalate co-treated with monobutyl phthalate co-treated with monoisononylphthalate co-treated with the compound co-treated with mono-benzyl phthalate] affects the expression of GCLM mRNA (PMID 39752319)
- [monoethyl phthalate co-treated with mono-(2-ethylhexyl)phthalate co-treated with monobutyl phthalate co-treated with monoisononylphthalate co-treated with the compound co-treated with mono-benzyl phthalate] affects the expression of GCNT1 mRNA (PMID 39752319)
- [monoethyl phthalate co-treated with mono-(2-ethylhexyl)phthalate co-treated with monobutyl phthalate co-treated with monoisononylphthalate co-treated with the compound co-treated with mono-benzyl phthalate] affects the expression of GGH mRNA (PMID 39752319)
- [monoethyl phthalate co-treated with mono-(2-ethylhexyl)phthalate co-treated with monobutyl phthalate co-treated with monoisononylphthalate co-treated with the compound co-treated with mono-benzyl phthalate] affects the expression of GLUL mRNA (PMID 39752319)
- [monoethyl phthalate co-treated with mono-(2-ethylhexyl)phthalate co-treated with monobutyl phthalate co-treated with monoisononylphthalate co-treated with the compound co-treated with mono-benzyl phthalate] affects the expression of GMNN mRNA (PMID 39752319)
- [monoethyl phthalate co-treated with mono-(2-ethylhexyl)phthalate co-treated with monobutyl phthalate co-treated with monoisononylphthalate co-treated with the compound co-treated with mono-benzyl phthalate] affects the expression of GPAM mRNA (PMID 39752319)
- [monoethyl phthalate co-treated with mono-(2-ethylhexyl)phthalate co-treated with the compound co-treated with monoisononylphthalate co-treated with mono-benzyl phthalate] results in decreased expression of GPX1 mRNA (PMID 31884101)
- [monoethyl phthalate co-treated with mono-(2-ethylhexyl)phthalate co-treated with monobutyl phthalate co-treated with monoisononylphthalate co-treated with the compound co-treated with mono-benzyl phthalate] affects the expression of GPX7 mRNA (PMID 39752319)
- [monoethyl phthalate co-treated with mono-(2-ethylhexyl)phthalate co-treated with monobutyl phthalate co-treated with monoisononylphthalate co-treated with the compound co-treated with mono-benzyl phthalate] affects the expression of GREM1 mRNA (PMID 39752319)
- [monoethyl phthalate co-treated with mono-(2-ethylhexyl)phthalate co-treated with the compound co-treated with monoisononylphthalate co-treated with mono-benzyl phthalate] results in increased expression of GSR mRNA (PMID 31884101)
- [monoethyl phthalate co-treated with mono-(2-ethylhexyl)phthalate co-treated with monobutyl phthalate co-treated with monoisononylphthalate co-treated with the compound co-treated with mono-benzyl phthalate] affects the expression of H1F4 mRNA (PMID 39752319)
- [monoethyl phthalate co-treated with mono-(2-ethylhexyl)phthalate co-treated with monobutyl phthalate co-treated with monoisononylphthalate co-treated with the compound co-treated with mono-benzyl phthalate] affects the expression of H2AC10 mRNA (PMID 39752319)
- [monoethyl phthalate co-treated with mono-(2-ethylhexyl)phthalate co-treated with monobutyl phthalate co-treated with monoisononylphthalate co-treated with the compound co-treated with mono-benzyl phthalate] affects the expression of H2AX mRNA (PMID 39752319)
- [monoethyl phthalate co-treated with mono-(2-ethylhexyl)phthalate co-treated with monobutyl phthalate co-treated with monoisononylphthalate co-treated with the compound co-treated with mono-benzyl phthalate] affects the expression of H3C3 mRNA (PMID 39752319)
- [monoethyl phthalate co-treated with mono-(2-ethylhexyl)phthalate co-treated with monobutyl phthalate co-treated with monoisononylphthalate co-treated with the compound co-treated with mono-benzyl phthalate] affects the expression of HEYL mRNA (PMID 39752319)
- [monoethyl phthalate co-treated with mono-(2-ethylhexyl)phthalate co-treated with monobutyl phthalate co-treated with monoisononylphthalate co-treated with the compound co-treated with mono-benzyl phthalate] affects the expression of HMGB2 mRNA (PMID 39752319)
- [monoethyl phthalate co-treated with mono-(2-ethylhexyl)phthalate co-treated with monobutyl phthalate co-treated with monoisononylphthalate co-treated with the compound co-treated with mono-benzyl phthalate] affects the expression of HMMR mRNA (PMID 39752319)
- [monoethyl phthalate co-treated with mono-(2-ethylhexyl)phthalate co-treated with monobutyl phthalate co-treated with monoisononylphthalate co-treated with the compound co-treated with mono-benzyl phthalate] affects the expression of HNRNPA1 mRNA (PMID 39752319)
- [monoethyl phthalate co-treated with mono-(2-ethylhexyl)phthalate co-treated with monobutyl phthalate co-treated with monoisononylphthalate co-treated with the compound co-treated with mono-benzyl phthalate] results in increased expression of HP mRNA (PMID 39150890)
- [monoethyl phthalate co-treated with mono-(2-ethylhexyl)phthalate co-treated with monobutyl phthalate co-treated with monoisononylphthalate co-treated with the compound co-treated with mono-benzyl phthalate] affects the expression of HPGD mRNA (PMID 39752319)
- [monoethyl phthalate co-treated with mono-(2-ethylhexyl)phthalate co-treated with the compound co-treated with monoisononylphthalate co-treated with mono-benzyl phthalate] results in decreased expression of HSD17B1 mRNA (PMID 31884101)
- [monoethyl phthalate co-treated with mono-(2-ethylhexyl)phthalate co-treated with monobutyl phthalate co-treated with monoisononylphthalate co-treated with the compound co-treated with mono-benzyl phthalate] results in decreased expression of HSD3B1 mRNA (PMID 39150890)
- [monoethyl phthalate co-treated with mono-(2-ethylhexyl)phthalate co-treated with the compound co-treated with monoisononylphthalate co-treated with mono-benzyl phthalate] results in decreased expression of HSD3B1 mRNA (PMID 31884101)
- [monoethyl phthalate co-treated with mono-(2-ethylhexyl)phthalate co-treated with monobutyl phthalate co-treated with monoisononylphthalate co-treated with the compound co-treated with mono-benzyl phthalate] affects the expression of IGFBP2 mRNA (PMID 39752319)
- [monoethyl phthalate co-treated with mono-(2-ethylhexyl)phthalate co-treated with monobutyl phthalate co-treated with monoisononylphthalate co-treated with the compound co-treated with mono-benzyl phthalate] affects the expression of IL25 mRNA (PMID 39752319)
- [monoethyl phthalate co-treated with mono-(2-ethylhexyl)phthalate co-treated with monobutyl phthalate co-treated with monoisononylphthalate co-treated with the compound co-treated with mono-benzyl phthalate] affects the expression of INCENP mRNA (PMID 39752319)
- [monoethyl phthalate co-treated with mono-(2-ethylhexyl)phthalate co-treated with monobutyl phthalate co-treated with monoisononylphthalate co-treated with the compound co-treated with mono-benzyl phthalate] affects the expression of IRF2BPL mRNA (PMID 39752319)
- [monoethyl phthalate co-treated with mono-(2-ethylhexyl)phthalate co-treated with monobutyl phthalate co-treated with monoisononylphthalate co-treated with the compound co-treated with mono-benzyl phthalate] affects the expression of ITGA6 mRNA (PMID 39752319)
- [monoethyl phthalate co-treated with mono-(2-ethylhexyl)phthalate co-treated with monobutyl phthalate co-treated with monoisononylphthalate co-treated with the compound co-treated with mono-benzyl phthalate] affects the expression of IZUMO4 mRNA (PMID 39752319)
- [monoethyl phthalate co-treated with mono-(2-ethylhexyl)phthalate co-treated with monobutyl phthalate co-treated with monoisononylphthalate co-treated with the compound co-treated with mono-benzyl phthalate] affects the expression of JAM3 mRNA (PMID 39752319)
- [monoethyl phthalate co-treated with mono-(2-ethylhexyl)phthalate co-treated with monobutyl phthalate co-treated with monoisononylphthalate co-treated with the compound co-treated with mono-benzyl phthalate] affects the expression of KAT2B mRNA (PMID 39752319)
- [monoethyl phthalate co-treated with mono-(2-ethylhexyl)phthalate co-treated with monobutyl phthalate co-treated with monoisononylphthalate co-treated with the compound co-treated with mono-benzyl phthalate] affects the expression of KCNK1 mRNA (PMID 39752319)
- [monoethyl phthalate co-treated with mono-(2-ethylhexyl)phthalate co-treated with monobutyl phthalate co-treated with monoisononylphthalate co-treated with the compound co-treated with mono-benzyl phthalate] affects the expression of KCTD14 mRNA (PMID 39752319)
- [monoethyl phthalate co-treated with mono-(2-ethylhexyl)phthalate co-treated with monobutyl phthalate co-treated with monoisononylphthalate co-treated with the compound co-treated with mono-benzyl phthalate] affects the expression of KDELR2 mRNA (PMID 39752319)
- [monoethyl phthalate co-treated with mono-(2-ethylhexyl)phthalate co-treated with monobutyl phthalate co-treated with monoisononylphthalate co-treated with the compound co-treated with mono-benzyl phthalate] affects the expression of KIF15 mRNA (PMID 39752319)
- [monoethyl phthalate co-treated with mono-(2-ethylhexyl)phthalate co-treated with monobutyl phthalate co-treated with monoisononylphthalate co-treated with the compound co-treated with mono-benzyl phthalate] affects the expression of KIF5B mRNA (PMID 39752319)
- [monoethyl phthalate co-treated with mono-(2-ethylhexyl)phthalate co-treated with monobutyl phthalate co-treated with monoisononylphthalate co-treated with the compound co-treated with mono-benzyl phthalate] affects the expression of KIFC1 mRNA (PMID 39752319)
- [monoethyl phthalate co-treated with mono-(2-ethylhexyl)phthalate co-treated with monobutyl phthalate co-treated with monoisononylphthalate co-treated with the compound co-treated with mono-benzyl phthalate] affects the expression of KITL mRNA (PMID 39752319)
- [monoethyl phthalate co-treated with mono-(2-ethylhexyl)phthalate co-treated with monobutyl phthalate co-treated with monoisononylphthalate co-treated with the compound co-treated with mono-benzyl phthalate] affects the expression of KNSTRN mRNA (PMID 39752319)
- [monoethyl phthalate co-treated with mono-(2-ethylhexyl)phthalate co-treated with monobutyl phthalate co-treated with monoisononylphthalate co-treated with the compound co-treated with mono-benzyl phthalate] affects the expression of KPNA2 mRNA (PMID 39752319)
- [monoethyl phthalate co-treated with mono-(2-ethylhexyl)phthalate co-treated with monobutyl phthalate co-treated with monoisononylphthalate co-treated with the compound co-treated with mono-benzyl phthalate] affects the expression of KRT79 mRNA (PMID 39752319)
- [monoethyl phthalate co-treated with mono-(2-ethylhexyl)phthalate co-treated with monobutyl phthalate co-treated with monoisononylphthalate co-treated with the compound co-treated with mono-benzyl phthalate] affects the expression of LAYN mRNA (PMID 39752319)
- [monoethyl phthalate co-treated with mono-(2-ethylhexyl)phthalate co-treated with the compound co-treated with monoisononylphthalate co-treated with mono-benzyl phthalate] results in decreased expression of LHCGR mRNA (PMID 31884101)
- [monoethyl phthalate co-treated with mono-(2-ethylhexyl)phthalate co-treated with monobutyl phthalate co-treated with monoisononylphthalate co-treated with the compound co-treated with mono-benzyl phthalate] affects the expression of LOXL1 mRNA (PMID 39752319)
- [monoethyl phthalate co-treated with mono-(2-ethylhexyl)phthalate co-treated with monobutyl phthalate co-treated with monoisononylphthalate co-treated with the compound co-treated with mono-benzyl phthalate] affects the expression of LRRC59 mRNA (PMID 39752319)
- [monoethyl phthalate co-treated with mono-(2-ethylhexyl)phthalate co-treated with monobutyl phthalate co-treated with monoisononylphthalate co-treated with the compound co-treated with mono-benzyl phthalate] affects the expression of LRRN1 mRNA (PMID 39752319)
- [monoethyl phthalate co-treated with mono-(2-ethylhexyl)phthalate co-treated with monobutyl phthalate co-treated with monoisononylphthalate co-treated with the compound co-treated with mono-benzyl phthalate] affects the expression of LSM2 mRNA (PMID 39752319)
- [monoethyl phthalate co-treated with mono-(2-ethylhexyl)phthalate co-treated with monobutyl phthalate co-treated with monoisononylphthalate co-treated with the compound co-treated with mono-benzyl phthalate] affects the expression of MAD2L1 mRNA (PMID 39752319)
- [monoethyl phthalate co-treated with mono-(2-ethylhexyl)phthalate co-treated with monobutyl phthalate co-treated with monoisononylphthalate co-treated with the compound co-treated with mono-benzyl phthalate] affects the expression of MAP2 mRNA (PMID 39752319)
- [monoethyl phthalate co-treated with mono-(2-ethylhexyl)phthalate co-treated with monobutyl phthalate co-treated with monoisononylphthalate co-treated with the compound co-treated with mono-benzyl phthalate] affects the expression of MARK1 mRNA (PMID 39752319)
- [monoethyl phthalate co-treated with mono-(2-ethylhexyl)phthalate co-treated with monobutyl phthalate co-treated with monoisononylphthalate co-treated with the compound co-treated with mono-benzyl phthalate] affects the expression of MCM3 mRNA (PMID 39752319)
- [monoethyl phthalate co-treated with mono-(2-ethylhexyl)phthalate co-treated with monobutyl phthalate co-treated with monoisononylphthalate co-treated with the compound co-treated with mono-benzyl phthalate] affects the expression of MEG3 mRNA (PMID 39752319)
- [monoethyl phthalate co-treated with mono-(2-ethylhexyl)phthalate co-treated with monobutyl phthalate co-treated with monoisononylphthalate co-treated with the compound co-treated with mono-benzyl phthalate] affects the expression of MFSD2A mRNA (PMID 39752319)
- [monoethyl phthalate co-treated with mono-(2-ethylhexyl)phthalate co-treated with monobutyl phthalate co-treated with monoisononylphthalate co-treated with the compound co-treated with mono-benzyl phthalate] results in increased expression of MGLL mRNA (PMID 39150890)
- [monoethyl phthalate co-treated with mono-(2-ethylhexyl)phthalate co-treated with monobutyl phthalate co-treated with monoisononylphthalate co-treated with the compound co-treated with mono-benzyl phthalate] affects the expression of MGST1 mRNA (PMID 39752319)
- [monoethyl phthalate co-treated with mono-(2-ethylhexyl)phthalate co-treated with monobutyl phthalate co-treated with monoisononylphthalate co-treated with the compound co-treated with mono-benzyl phthalate] affects the expression of MIS18BP1 mRNA (PMID 39752319)
- [monoethyl phthalate co-treated with mono-(2-ethylhexyl)phthalate co-treated with monobutyl phthalate co-treated with monoisononylphthalate co-treated with the compound co-treated with mono-benzyl phthalate] affects the expression of MKI67 mRNA (PMID 39752319)
- [monoethyl phthalate co-treated with mono-(2-ethylhexyl)phthalate co-treated with the compound co-treated with monoisononylphthalate co-treated with mono-benzyl phthalate] results in decreased expression of MKI67 mRNA (PMID 31884101)
- [monoethyl phthalate co-treated with mono-(2-ethylhexyl)phthalate co-treated with monobutyl phthalate co-treated with monoisononylphthalate co-treated with the compound co-treated with mono-benzyl phthalate] affects the expression of MMP3 mRNA (PMID 39752319)
- [monoethyl phthalate co-treated with mono-(2-ethylhexyl)phthalate co-treated with monobutyl phthalate co-treated with monoisononylphthalate co-treated with the compound co-treated with mono-benzyl phthalate] affects the expression of MNS1 mRNA (PMID 39752319)
- [monoethyl phthalate co-treated with mono-(2-ethylhexyl)phthalate co-treated with monobutyl phthalate co-treated with monoisononylphthalate co-treated with the compound co-treated with mono-benzyl phthalate] affects the expression of MRPS21 mRNA (PMID 39752319)
- [monoethyl phthalate co-treated with mono-(2-ethylhexyl)phthalate co-treated with monobutyl phthalate co-treated with monoisononylphthalate co-treated with the compound co-treated with mono-benzyl phthalate] affects the expression of NCAPG mRNA (PMID 39752319)
- [monoethyl phthalate co-treated with mono-(2-ethylhexyl)phthalate co-treated with monobutyl phthalate co-treated with monoisononylphthalate co-treated with the compound co-treated with mono-benzyl phthalate] affects the expression of NCAPH mRNA (PMID 39752319)
- [monoethyl phthalate co-treated with mono-(2-ethylhexyl)phthalate co-treated with monobutyl phthalate co-treated with monoisononylphthalate co-treated with the compound co-treated with mono-benzyl phthalate] affects the expression of NDUFS4 mRNA (PMID 39752319)
- [monoethyl phthalate co-treated with mono-(2-ethylhexyl)phthalate co-treated with monobutyl phthalate co-treated with monoisononylphthalate co-treated with the compound co-treated with mono-benzyl phthalate] affects the expression of NEK10 mRNA (PMID 39752319)
- [monoethyl phthalate co-treated with mono-(2-ethylhexyl)phthalate co-treated with monobutyl phthalate co-treated with monoisononylphthalate co-treated with the compound co-treated with mono-benzyl phthalate] affects the expression of NPEPPS mRNA (PMID 39752319)
- [monoethyl phthalate co-treated with mono-(2-ethylhexyl)phthalate co-treated with monobutyl phthalate co-treated with monoisononylphthalate co-treated with the compound co-treated with mono-benzyl phthalate] affects the expression of NPM1 mRNA (PMID 39752319)
- [monoethyl phthalate co-treated with mono-(2-ethylhexyl)phthalate co-treated with monobutyl phthalate co-treated with monoisononylphthalate co-treated with the compound co-treated with mono-benzyl phthalate] affects the expression of NPY1R mRNA (PMID 39752319)
- [monoethyl phthalate co-treated with mono-(2-ethylhexyl)phthalate co-treated with the compound co-treated with monoisononylphthalate co-treated with mono-benzyl phthalate] results in increased expression of NR1I3 mRNA (PMID 31884101)
- [monoethyl phthalate co-treated with mono-(2-ethylhexyl)phthalate co-treated with monobutyl phthalate co-treated with monoisononylphthalate co-treated with the compound co-treated with mono-benzyl phthalate] affects the expression of NUP62CL mRNA (PMID 39752319)
- [monoethyl phthalate co-treated with mono-(2-ethylhexyl)phthalate co-treated with monobutyl phthalate co-treated with monoisononylphthalate co-treated with the compound co-treated with mono-benzyl phthalate] affects the expression of NUSAP1 mRNA (PMID 39752319)
- [monoethyl phthalate co-treated with mono-(2-ethylhexyl)phthalate co-treated with monobutyl phthalate co-treated with monoisononylphthalate co-treated with the compound co-treated with mono-benzyl phthalate] affects the expression of ODC1 mRNA (PMID 39752319)
- [monoethyl phthalate co-treated with mono-(2-ethylhexyl)phthalate co-treated with monobutyl phthalate co-treated with monoisononylphthalate co-treated with the compound co-treated with mono-benzyl phthalate] affects the expression of PANK1 mRNA (PMID 39752319)
- [monoethyl phthalate co-treated with mono-(2-ethylhexyl)phthalate co-treated with monobutyl phthalate co-treated with monoisononylphthalate co-treated with the compound co-treated with mono-benzyl phthalate] affects the expression of PBX1 mRNA (PMID 39752319)
- [monoethyl phthalate co-treated with mono-(2-ethylhexyl)phthalate co-treated with monobutyl phthalate co-treated with monoisononylphthalate co-treated with the compound co-treated with mono-benzyl phthalate] affects the expression of PCLAF mRNA (PMID 39752319)
- [monoethyl phthalate co-treated with mono-(2-ethylhexyl)phthalate co-treated with monobutyl phthalate co-treated with monoisononylphthalate co-treated with the compound co-treated with mono-benzyl phthalate] affects the expression of PCSK5 mRNA (PMID 39752319)
- [monoethyl phthalate co-treated with mono-(2-ethylhexyl)phthalate co-treated with monobutyl phthalate co-treated with monoisononylphthalate co-treated with the compound co-treated with mono-benzyl phthalate] affects the expression of PIK3R1 mRNA (PMID 39752319)
- [monoethyl phthalate co-treated with mono-(2-ethylhexyl)phthalate co-treated with monobutyl phthalate co-treated with monoisononylphthalate co-treated with the compound co-treated with mono-benzyl phthalate] affects the expression of PLA1A mRNA (PMID 39752319)
- [monoethyl phthalate co-treated with mono-(2-ethylhexyl)phthalate co-treated with monobutyl phthalate co-treated with monoisononylphthalate co-treated with the compound co-treated with mono-benzyl phthalate] results in increased expression of PLIN1 mRNA (PMID 39150890)
- [monoethyl phthalate co-treated with mono-(2-ethylhexyl)phthalate co-treated with monobutyl phthalate co-treated with monoisononylphthalate co-treated with the compound co-treated with mono-benzyl phthalate] affects the expression of PLIN2 mRNA (PMID 39752319)
- [monoethyl phthalate co-treated with mono-(2-ethylhexyl)phthalate co-treated with monobutyl phthalate co-treated with monoisononylphthalate co-treated with the compound co-treated with mono-benzyl phthalate] affects the expression of PLK1 mRNA (PMID 39752319)
- [monoethyl phthalate co-treated with mono-(2-ethylhexyl)phthalate co-treated with monobutyl phthalate co-treated with monoisononylphthalate co-treated with the compound co-treated with mono-benzyl phthalate] affects the expression of PLK4 mRNA (PMID 39752319)
- [monoethyl phthalate co-treated with mono-(2-ethylhexyl)phthalate co-treated with monobutyl phthalate co-treated with monoisononylphthalate co-treated with the compound co-treated with mono-benzyl phthalate] affects the expression of PLTP mRNA (PMID 39752319)
- [monoethyl phthalate co-treated with mono-(2-ethylhexyl)phthalate co-treated with monobutyl phthalate co-treated with monoisononylphthalate co-treated with the compound co-treated with mono-benzyl phthalate] results in increased expression of PLTP mRNA (PMID 39150890)
- [monoethyl phthalate co-treated with mono-(2-ethylhexyl)phthalate co-treated with monobutyl phthalate co-treated with monoisononylphthalate co-treated with the compound co-treated with mono-benzyl phthalate] affects the expression of PLXNB1 mRNA (PMID 39752319)
- [monoethyl phthalate co-treated with mono-(2-ethylhexyl)phthalate co-treated with monobutyl phthalate co-treated with monoisononylphthalate co-treated with the compound co-treated with mono-benzyl phthalate] affects the expression of PNOC mRNA (PMID 39752319)
- [monoethyl phthalate co-treated with mono-(2-ethylhexyl)phthalate co-treated with the compound co-treated with monoisononylphthalate co-treated with mono-benzyl phthalate] results in decreased expression of PPARA mRNA (PMID 31884101)
- [monoethyl phthalate co-treated with mono-(2-ethylhexyl)phthalate co-treated with the compound co-treated with monoisononylphthalate co-treated with mono-benzyl phthalate] results in increased expression of PPARD mRNA (PMID 31884101)
- [monoethyl phthalate co-treated with mono-(2-ethylhexyl)phthalate co-treated with the compound co-treated with monoisononylphthalate co-treated with mono-benzyl phthalate] results in increased expression of PPARG mRNA (PMID 31884101)
- [monoethyl phthalate co-treated with mono-(2-ethylhexyl)phthalate co-treated with monobutyl phthalate co-treated with monoisononylphthalate co-treated with the compound co-treated with mono-benzyl phthalate] affects the expression of PPIH mRNA (PMID 39752319)
- [monoethyl phthalate co-treated with mono-(2-ethylhexyl)phthalate co-treated with monobutyl phthalate co-treated with monoisononylphthalate co-treated with the compound co-treated with mono-benzyl phthalate] affects the expression of PPM1L mRNA (PMID 39752319)
- [monoethyl phthalate co-treated with mono-(2-ethylhexyl)phthalate co-treated with monobutyl phthalate co-treated with monoisononylphthalate co-treated with the compound co-treated with mono-benzyl phthalate] affects the expression of PRC1 mRNA (PMID 39752319)
- [monoethyl phthalate co-treated with mono-(2-ethylhexyl)phthalate co-treated with monobutyl phthalate co-treated with monoisononylphthalate co-treated with the compound co-treated with mono-benzyl phthalate] affects the expression of PRDM1 mRNA (PMID 39752319)
- [monoethyl phthalate co-treated with mono-(2-ethylhexyl)phthalate co-treated with monobutyl phthalate co-treated with monoisononylphthalate co-treated with the compound co-treated with mono-benzyl phthalate] affects the expression of PSMA3 mRNA (PMID 39752319)
- [monoethyl phthalate co-treated with mono-(2-ethylhexyl)phthalate co-treated with monobutyl phthalate co-treated with monoisononylphthalate co-treated with the compound co-treated with mono-benzyl phthalate] affects the expression of PTTG1 mRNA (PMID 39752319)
- [monoethyl phthalate co-treated with mono-(2-ethylhexyl)phthalate co-treated with monobutyl phthalate co-treated with monoisononylphthalate co-treated with the compound co-treated with mono-benzyl phthalate] affects the expression of RACK1 mRNA (PMID 39752319)

Compound: mono-isobutyl phthalate (MeSH C575690)
